Reaction: 3-hydroxy-2-methylbutanoic acid [side 1] = 3-hydroxy-2-methylbutanoic acid [side 2]
Mass and charge balanced. Transport between compartments.
Compounds:
- 3-hydroxy-2-methylbutanoic acid (MNXM36489; chebi:37051), C5H10O3, charge 0, SMILES CC(O)C(C)C(=O)O

The same reaction in each source database:
- BiGG: 2-Methyl-3-Hydroxy-Butyrate [extracellular] = 2-Methyl-3-Hydroxy-Butyrate [cytosol]
- BiGG: 2-Methyl-3-Hydroxy-Butyrate [cytosol] = 2-Methyl-3-Hydroxy-Butyrate [mitochondrion]
- BiGG: 2-Methyl-3-Hydroxy-Butyrate [model boundary] = 2-Methyl-3-Hydroxy-Butyrate [extracellular]
- VMH: 2-Methyl-3-Hydroxy-Butyrate [cytosol] => 2-Methyl-3-Hydroxy-Butyrate [extracellular]
- VMH: 2-Methyl-3-Hydroxy-Butyrate [mitochondrion] => 2-Methyl-3-Hydroxy-Butyrate [cytosol]

Names: Transport of 2-Methyl-3-Hydroxy-Butyrate, Extracellular; Transport of 2-Methyl-3-Hydroxy-Butyrate, Mitochondrial; Exchange of 2-Methyl-3-Hydroxy-Butyrate

Source identifiers: BiGG 2M3HBUte, BiGG 2M3HBUtm, BiGG EX_2m3hbu_e, VMH 2M3HBUte, VMH 2M3HBUtm
MetaNetX MNXR156335
